1-(alpha,apha-dimethylbenzyl)-3-(4-methylphenyl)urea
Homo sapiens, Comparative Toxicogenomics Database, MeSH C492368

1-(alpha,apha-dimethylbenzyl)-3-(4-methylphenyl)urea results in increased expression of mRNA:
- CYP3A4 (PMID 17293382)
